Cellular origin of thyroid carcinomas is shown
Estrogens and Stem Cells in Thyroid Cancer. Mariangela Zane, et al. Front Endocrinol (Lausanne). 2014;5:124. PMC4110518, F1

The cellular origin of thyroid carcinomas is shown. According to the multistep carcinogenesis model, TC originates from follicular cells as a consequence of multiple mutations accumulated throughout their life-span. Thyrocytes could give rise to PTC by RAS and BRAF mutations or RET/PTC and NTRK1 rearrangements and to FTC by point mutations of the RAS gene and PAX8/PPARγ rearrangement. ATC derive from PTC and FTC after deregulation of the p53 and the Wnt/β-catenin pathway. In fetal cell carcinogenesis model, three types of fetal thyroid cells were proposed to generate different forms of thyroid cancer. Fetal thyroid stem cells, characterized by expression of the oncofetal fibronectin (OF), generate ATC, thyroblasts, which express OF and the differentiation marker Tg, are proposed to be the cellular origin of PTC. The more differentiated prothyrocytes, expressing Tg, give rise to FTC. The cancer stem cells model proposes TC as an SC disease. The accumulation of mutations in differentiated thyrocytes leads to their transformation. A subset of these cells may (in more aggressive tumor types) dedifferentiate and assume CSC characteristics.

Text mining of the figure suggests these Homo sapiens genes: PAX8, TP53, BRAF
